NLRP7: innate immunity interactions
Curated in InnateDB. Organism: Homo sapiens.

CASP1 physically interacts with NLRP7 (physical interaction). anti tag coimmunoprecipitation, embryonic kidney cell line, PMID 15817483
IL1B physically interacts with NLRP7 (physical interaction). anti tag coimmunoprecipitation, embryonic kidney cell line, PMID 15817483
NLRP7 physically interacts with FAF1 (physical interaction). two hybrid, PMID 17046979